Ffar4 (MGI:MGI:2147577)
GO-CAM causal activity model. Organism: Mus musculus.

Annotated activities:
- Ffar4 has G protein-coupled receptor activity [direct assay: PMID 15619630]
- Ffar4 has fatty acid binding [direct assay: PMID 15619630]
- Ffar4 acts causally upstream of or within G protein-coupled receptor signaling pathway [direct assay: PMID 15619630]
- Ffar4 acts causally upstream of or within negative regulation of cytokine production (input Il22) [mutant phenotype: PMID 26828067]
- Ffar4 acts causally upstream of or within hormone secretion [direct assay: PMID 15619630]
- Ffar4 acts causally upstream of or within negative regulation of cytokine production (input Il17a) [mutant phenotype: PMID 26828067]
Other statements:
- Ffar4 (located in endocytic vesicle) [direct assay: PMID 15619630]
- Ffar4 (located in plasma membrane) [direct assay: PMID 15619630]